Phosphatidate cytidylyltransferase (cdsA); also called CDP-DAG synthase, CDP-DG synthase, CDP-diacylglycerol synthase, CDS, CDP-diglyceride pyrophosphorylase, CDP-diglyceride synthase, CTP:phosphatidate cytidylyltransferase

Organism: Pseudomonas aeruginosa PAO1
Location: Cell inner membrane; Multi-pass membrane protein
General function: Involved in transferase activity, transferring phosphorus-containing groups
Specific function: CTP + phosphatidate = diphosphate + CDP- diacylglycerol

Reactions
DG(18:1(9Z)/18:1(9Z)/0:0) + Hydrogen ion + Cytidine triphosphate => Pyrophosphate + CDP-DG(18:1(9Z)/18:0)
1-hexadecanoyl-2-octadecanoyl-sn-glycerol + Cytidine triphosphate + Hydrogen ion => CDP-DG(16:0/18:0) + Pyrophosphate
DG(18:0/16:0/0:0) + Cytidine triphosphate + Hydrogen ion => CDP-DG(18:0/16:0) + Pyrophosphate
1,2-Diacyl-sn-glycerol (dioctadecanoyl, n-C18:0) + Cytidine triphosphate + Hydrogen ion => CDP-DG(18:0/18:0) + Pyrophosphate
DG(18:0/18:1(9Z)/0:0) + Cytidine triphosphate + Hydrogen ion => CDP-DG(18:0/18:1(9Z)) + Pyrophosphate
DG(18:1(9Z)/16:0/0:0) + Cytidine triphosphate + Hydrogen ion => CDP-DG(18:1(9Z)/16:0) + Pyrophosphate
2 DG(14:0/16:0/0:0) + Cytidine triphosphate + Hydrogen ion => 2 CDP-DG(14:0/16:0) + Pyrophosphate
2 DG(16:0/14:0/0:0) + Cytidine triphosphate + Hydrogen ion => 2 CDP-DG(16:0/14:0) + Pyrophosphate
2 DG(16:0/18:1(9Z)/0:0) + Cytidine triphosphate + Hydrogen ion => 2 CDP-DG(16:0/18:1(9Z)) + Pyrophosphate
DG(18:1(11Z)/0:0/18:0) + Cytidine triphosphate + Hydrogen ion => CDP-DG(18:1(11Z)/18:0) + Pyrophosphate
DG(18:1(11Z)/0:0/18:1(9Z)) + Cytidine triphosphate + Hydrogen ion => CDP-DG(18:1(11Z)/18:1(9Z)) + Pyrophosphate
2 DG(18:1(11Z)/0:0/18:1(9Z)) + Cytidine triphosphate + Hydrogen ion => 2 CDP-DG(18:1(11Z)/18:1(9Z)) + Pyrophosphate
2 DG(18:1(9Z)/0:0/18:1(11Z)) + Cytidine triphosphate + Hydrogen ion => 2 CDP-DG(18:1(9Z)/18:1(11Z)) + Pyrophosphate

Metabolites
1,2-Diacyl-sn-glycerol (dihexadec-9-enoyl, n-C16:1); 1,2-Diacyl-sn-glycerol (ditetradecanoyl, n-C14:0); Carbon dioxide; CDP-1,2-didodecanoylglycerol; CDP-1,2-dihexadec-9-enoylglycerol; CDP-1,2-dihexadecanoylglycerol; CDP-1,2-dioctadec-11-enoylglycerol; CDP-1,2-Dioctadecanoylglycerol; CDP-1,2-ditetradec-7-enoylglycerol; CDP-1,2-ditetradecanoylglycerol; CDP-DG(10:0(3-OH)/10:0); CDP-DG(10:0(3-OH)/12:0(3-OH)); CDP-DG(10:0(3-OH)/12:0); CDP-DG(10:0(3-OH)/15:0cyclo); CDP-DG(10:0(3-OH)/16:0); CDP-DG(10:0(3-OH)/16:1(9Z)); CDP-DG(10:0(3-OH)/17:0cycw7c); CDP-DG(10:0(3-OH)/19:0cycv8c); CDP-DG(10:0(3-OH)/19:iso); CDP-DG(10:0/10:0(3-OH)); CDP-DG(10:0/10:0); CDP-DG(10:0/12:0(3-OH)); CDP-DG(10:0/12:0); CDP-DG(10:0/14:0); CDP-DG(10:0/15:0); CDP-DG(10:0/16:0); CDP-DG(10:0/16:1(9Z)); CDP-DG(10:0/17:0cycw7c); CDP-DG(10:0/18:0); CDP-DG(10:0/18:1(9Z)); CDP-DG(10:0/19:1(9Z)); CDP-DG(12:0(3-OH)/10:0(3-OH)); CDP-DG(12:0(3-OH)/10:0); CDP-DG(12:0(3-OH)/12:0(3-OH)); CDP-DG(12:0(3-OH)/12:0); CDP-DG(12:0(3-OH)/14:0(3-OH)); CDP-DG(12:0(3-OH)/14:0); CDP-DG(12:0(3-OH)/15:0); CDP-DG(12:0(3-OH)/15:0cyclo); CDP-DG(12:0(3-OH)/17:0cycw7c); CDP-DG(12:0(3-OH)/18:1(9Z)); CDP-DG(12:0(3-OH)/19:0cycv8c); CDP-DG(12:0(3-OH)/19:iso); CDP-DG(12:0/10:0(3-OH)); CDP-DG(12:0/10:0); CDP-DG(12:0/12:0(3-OH)); CDP-DG(12:0/14:0(3-OH)); CDP-DG(12:0/14:0); CDP-DG(12:0/15:0); CDP-DG(12:0/16:0); CDP-DG(12:0/16:1(9Z)); CDP-DG(12:0/17:0cycw7c); CDP-DG(12:0/18:0); CDP-DG(12:0/18:1(9Z)); CDP-DG(12:0/19:1(9Z)); CDP-DG(12:0/19:iso); CDP-DG(14:0(3-OH)/12:0(3-OH)); CDP-DG(14:0(3-OH)/12:0); CDP-DG(14:0(3-OH)/14:0(3-OH)); CDP-DG(14:0(3-OH)/14:0); CDP-DG(14:0(3-OH)/16:0); CDP-DG(14:0(3-OH)/16:1(9Z)); CDP-DG(14:0(3-OH)/17:0cycw7c); CDP-DG(14:0/10:0); CDP-DG(14:0/12:0(3-OH)); CDP-DG(14:0/12:0); CDP-DG(14:0/14:0(3-OH))